Metabolic and Non-Metabolic Roles of UCK2 in Tumor Progression
The Metabolic and Non-Metabolic Roles of UCK2 in Tumor Progression. Yi Fu, et al. Front Oncol. 2022;12:904887. PMC9163393, F3

Schematic representation of the catalytic-dependent and -independent features of UCK2 and the therapeutic potential of UCK2 in cancer treatment. (A) As a rate-limiting enzyme of the pyrimidine salvage synthesis pathway, UCK2 phosphorylates uridine and cytidine to uridine monophosphate (UMP) and cytidine monophosphate (CMP), respectively. (B) UCK2 can activate the STAT3-MMP2/9 axis to promote tumor cell proliferation and metastasis, but the underlying mechanism remains elusive. This non-catalytic function of UCK2 can be inhibited by a STAT3 inhibitor, WP1066. (C) By inhibiting EGF-induced EGFR ubiquitination and degradation, UCK2 can activate EGFR-AKT pathway to promote tumor cell proliferation and metastasis. This non-catalytic function of UCK2 can be inhibited by EGFR inhibitors: erlotinib and gefitinib. (D) UCK2 can be utilized to catalyze cytotoxic ribonucleoside analogs, such as TAS-106 and RX-3117, for cancer chemotherapy.

Possible Homo sapiens genes, matched automatically to the figure's text: UCK2, STAT3, MMP2, EGF, EGFR
